Relationship between canonical pathways significantly associated with molecular subtype
A Molecular Signature Determines the Prognostic and Therapeutic Subtype of Non-Muscle-Invasive Bladder Cancer Responsive to Intravesical Bacillus Calmette-Guérin Therapy. Seon-Kyu Kim, et al. Int J Mol Sci. 2021 Feb;22(3):1450. PMC7867154, Figure 4

Relationship between canonical pathways significantly associated with molecular subtype. Nodes indicate significant pathways and lines indicate interconnections between two pathways, if they shared molecules. The bar chart beside each pathway node shows activated z-scores for the three subtypes: gray, red, or green bars correspond to the activated z-score for EP, REC.BCG+, and DP.BCG+, respectively.
